Organism: Mus musculus
Source: TRRUST v2
Content: regulatory links found by sentence-based text mining and checked by hand

Repressed targets (2):
- Gata4 (GATA binding protein 4): PMID 12606418
- Lhx9 (LIM homeobox protein 9): PMID 18577233

Targets, direction not stated (1):
- Sox9 (SRY (sex determining region Y)-box 9): PMID 17540364

Transcription factor: Zfpm2 (zinc finger protein, multitype 2)
